Ncam2 (MGI:MGI:97282)
GO-CAM causal activity model. Organism: Mus musculus.

Other statements:
- Ncam2 (located in axon) [direct assay: PMID 15677725]